Fe+ in Faecalibacterium prausnitzii
Subsystem of OptFlux repository model iFap484, a genome-scale metabolic model of Faecalibacterium prausnitzii. It holds 3 reactions and 4 genes.

1. iron (II) transport via ABC system (periplasm)
   ATP_C10H16N5O13P3 [cytosol] + H2O_H2O [cytosol] + Fe2+_Fe [extraorganism] => ADP_C10H15N5O10P2 [cytosol] + H+ [cytosol] + Phosphate_H3O4P [cytosol] + Fe2+_Fe [cytosol]
   Genes: FAEPRAA2165_00214 and FAEPRAA2165_01056

2. iron (III) transport via ABC system (periplasm to cytoplasm), EC 3.6.3.30
   ATP_C10H16N5O13P3 [cytosol] + H2O_H2O [cytosol] + Fe3+_Fe [extraorganism] => ADP_C10H15N5O10P2 [cytosol] + H+ [cytosol] + Phosphate_H3O4P [cytosol] + Fe3+_Fe [cytosol]
   Genes: FAEPRAA2165_00214 and FAEPRAA2165_01056

3. iron (+2) transport in via permease (no H+)
   Fe2+_Fe [extraorganism] => Fe2+_Fe [cytosol]
   Genes: FAEPRAA2165_00777 and FAEPRAA2165_02238

Genes: FAEPRAA2165_00214, FAEPRAA2165_01056, FAEPRAA2165_00777, FAEPRAA2165_02238